Pathway figure: Models of peripheral and spinal itch circuitry
Paper: Why we scratch an itch: the molecules, cells and circuits of itch. Diana M Bautista, et al. Nat Neurosci. 2014 Feb;17(2):175-182. PMC4364402, F2
Text mining of the figure suggests these Homo sapiens genes: ITCH, GRP, GRPR

Caption: Models of peripheral and spinal itch circuitry. (a) Excitatory itch pathways. Sensory neurons have cell bodies in the DRG (blue) and project primary afferents to the skin, where a variety of transduction molecules reside and detect itch, touch and pain stimuli. These neurons also send projections to the dorsal horn of the spinal cord, where they synapse with secondary neurons (gray). Second-order spinal neurons connect with other dorsal horn interneurons and/or spinal thalamic projection neurons (green). Model 1 proposes that GRP is a peripheral itch transmitter that activates GRPR on secondary pruriceptors. Chloroquine, SLIGRL and the mast-cell degranulating compound 48/80 (48/80) all require functional GRP signaling to evoke itch. Histamine (Hist), 5-hydroxytryptamine (5-HT) and endothelin-1 induce itch independent of GRP signaling. Model 2 proposes that BNP serves as a peripheral itch transmitter that activates secondary pruriceptors that express NPRA and GRP. These neurons then activate tertiary GRPR-expressing pruriceptors. Model 3 is a combination of models 1 and 2, in which BNP and GRP act in parallel as peripheral itch transmitters. GRP can be released by DRG neurons and NPRA-positive spinal neurons. BNP activates NPRA-expressing spinal interneurons, and GRP activates GRPR-expressing spinal interneurons. (b) Model for the inhibitory inputs of the itch pathway whereby tonic activity is inhibited by paired activation of the pain circuitry. A subset of VGLUT2-expressing nociceptors in the DRG and a subset of dorsal horn inhibitory interneurons expressing Bhlhb5 specifically suppress itch signal transmission. Connections that are unknown or controversial are shown as dashed magenta arrows. CQ, chloroquine.
